Reaction: H+ + NADPH + O2 + Protopine <-> H2O + NADP+ + 6-Hydroxyprotopine (SABIO-RK)
Pathways: Biosynthesis of secondary metabolites; Isoquinoline alkaloid biosynthesis; Metabolic pathways
KEGG Reaction: R04699

Eschscholzia californica: protopine 6-monooxygenase (EC 1.14.14.98), CYP82N2v2 (F2Z9C1). Source: Molecular cloning and characterization of a cytochrome P450 in sanguinarine biosynthesis from Eschscholzia californica cells (PMID 22421633).
  Protopine + NADPH + O2 + H+ => H2O + 6-Hydroxyprotopine + NADP+; rate law Michaelis-Menten; recombinant; pH 7.6, 30 °C; concentration(NADPH) 0.0005 M, Km(Protopine) 6.45e-06 M, concentration(Protopine) 0 to 1e-05 M, Vmax 2.45e-05 katal g^-1